Pathway figure: Harnessing thiazole chemistry for antifungal strategies through an experimental and computational chemistry approach: anti-biofilm, molecular docking, dynamics, and DFT analysis†
Paper: Harnessing thiazole chemistry for antifungal strategies through an experimental and computational chemistry approach: anti-biofilm, molecular docking, dynamics, and DFT analysis†. Rahul A. Shinde, et al. RSC Adv. 2025 Jun 26;15(27). PMC12199137, F8

Caption: Schematic representation of the ergosterol biosynthetic pathway in fungi, highlighting the key biochemical pathways targeted for inhibition. The enzyme lanosterol-14α-demethylase (CYP51) is emphasized as a crucial target for antifungal intervention by azole compounds
